Testosterone
Lagopus scotica, Comparative Toxicogenomics Database, MeSH D013739

Testosterone results in decreased expression of mRNA:
- ENTPD8, GAPDH, GHITM, GLOD4, NMRK2, PIGR (PMID 21073676)

Testosterone results in increased expression of mRNA:
- PLPP1 (PMID 21073676)
